Glycan: (Gal)1 (Neu5Ac)1
KEGG glycan G00299

[Properties]
  Mass: 471.4
  Composition: (Gal)1 (Neu5Ac)1

[Pathways]
  Virion - Influenza virus (map03261)

[Cross-references]
  CCSD
  :
  9422
  30062
  32176
  32196
  32250
  32251
  32455
  32841
  33254
  33911
  35021
  35246
  37405
  37948
  38321
  39411
  40555
  40575
  40746
  41572
  41692
  41807
  43995
  44009
  45348
  45712
  45743
  46201
  47052
  48476
  49112
  49195
  49272
  50818
  GlyTouCan:
  G44345UH
  JCGGDB:
  JCGG-STR003577
